A tailoring enzyme of natural product biosynthesis.

Organism: Fusarium sp.
Cluster: Lucilactaene, Prelucilactaene G, Prelucilactaene H, Prelucilactaene A (MIBiG BGC0002261)
Entry retired

Reaction 1: reduction, other. condenses one acetyl-CoA unit with six malonyl-CoA units and a homoserine, followed by a reductive release of an alcohol intermediate, prelucilactaene B 
  CC(=O)C(N)CCO.CC(=O)CC(=O)/C(C)=C/C=C/C=C/C=C(\C)C=C(C)C => CC(C)=CC(C)=CC=CC=CC=C(C)C(=O)CC(=O)NC(CO)CCO [intermediate]
  reaction SMARTS: [#6]-[#6:2](=[#8:7])-[#6:3]-[#6:4](=[#8:8])-[#6:5](-[#6:9])=[#6:6]-[#6:10]=[#6:11]-[#6:12]=[#6:13]-[#6:14]=[#6:15](-[#6:20])-[#6:16]=[#6:17](-[#6:19])-[#6:18].[#6]-[#6](=[#8])-[#6](-[#7])-[#6:24]-[#6:25]-[#8:26]>>[#7](-[#6:24](-[#6]-[#8])-[#6:25]-[#6]-[#8])-[#6:2](=[#8:7])-[#6:3]-[#6:4](=[#8:8])-[#6:5](-[#6:9])=[#6:6]-[#6:10]=[#6:11]-[#6:12]=[#6:13]-[#6:14]=[#6:15](-[#6:20])-[#6:16]=[#6:17](-[#6:18])-[#6:19]
  evidence: Knock-out studies; doi:10.1038/s41429-022-00529-3

References: doi:10.1038/s41429-022-00529-3

The enzyme is Luc5, Hybrid PKS-NRPS synthetase (MITE MITE0000331; uniprot A0A6J4B487, genpept BBQ09587.1).